Enzyme: phospholipase A2
EC 3.1.1.4
Class: Hydrolases > Acting on ester bonds > Carboxylic-ester hydrolases
Systematic name: phosphatidylcholine 2-acylhydrolase
Also called: lecithinase A; phosphatidase; phosphatidolipase; phospholipase A

Reaction
phosphatidylcholine + H2O = 1-acylglycerophosphocholine + a carboxylate

Reactions in KEGG
Phosphatidylethanolamine + H2O <=> 1-Acyl-sn-glycero-3-phosphoethanolamine + Fatty acid (R02053)
Plasmenylcholine + H2O <=> 1-(1-Alkenyl)-sn-glycero-3-phosphocholine + Fatty acid (R03107)
O-1-Alk-1-enyl-2-acyl-sn-glycero-3-phosphoethanolamine + H2O <=> 1-(1-Alkenyl)-sn-glycero-3-phosphoethanolamine + Carboxylate (R07379)
1-Radyl-2-acyl-sn-glycero-3-phosphocholine + H2O <=> 1-Organyl-2-lyso-sn-glycero-3-phosphocholine + Carboxylate (R07387)
Phosphatidylcholine + H2O <=> 1-Acyl-sn-glycero-3-phosphocholine + Carboxylate (R01313)
Phosphatidylcholine + H2O <=> 1-Acyl-sn-glycero-3-phosphocholine + Fatty acid (R01315)
Phosphatidylcholine + H2O <=> 1-Acyl-sn-glycero-3-phosphocholine + Arachidonate (R01317)
Phosphatidylcholine + H2O <=> 1-Acyl-sn-glycero-3-phosphocholine + Linoleate (R07064)
Phosphatidylcholine + H2O <=> 1-Acyl-sn-glycero-3-phosphocholine + (9Z,12Z,15Z)-Octadecatrienoic acid (R07859)

Substrates
phosphatidylcholine; H2O

Products
1-acylglycerophosphocholine; carboxylate

Pathways
Glycerophospholipid metabolism (map00564)
Ether lipid metabolism (map00565)
Arachidonic acid metabolism (map00590)
Linoleic acid metabolism (map00591)
alpha-Linolenic acid metabolism (map00592)
Metabolic pathways (map01100)
Biosynthesis of secondary metabolites (map01110)

Comment
Also acts on phosphatidylethanolamine, choline plasmalogen and phosphatides, removing the fatty acid attached to the 2-position. Requires Ca2+.

Orthologs
calcium-independent phospholipase A2 (PLA2G6, IPLA2, K16343): human PLA2G6
phospholipase A1/A2 (pldA, K01058): E. coli pldA
TAG lipase / steryl ester hydrolase / phospholipase A2 / LPA acyltransferase (TGL4, K14674): budding yeast TGL4, TGL5; Arabidopsis SDP1-LIKE, SDP1
Bocaparvovirus minor capsid protein VP1 (VP1, K26511)
secretory phospholipase A2 (PLA2G, SPLA2, K01047): human PLA2G10BP, PLA2G2D, PLA2G2E, PLA2G2C, PLA2G3, PLA2G1B, PLA2G2A, PLA2G5, PLA2G2F, PLA2G12A, PLA2G10, PLA2G12B; Arabidopsis PLA2-ALPHA
HRAS-like suppressor 3 (PLA2G16, K16817): human PLAAT3, PLAAT2
cytosolic phospholipase A2 (PLA2G4, CPLA2, K16342): human PLA2G4B, PLA2G4E, PLA2G4F, PLA2G4D, PLA2G4A, PLA2G4C, JMJD7-PLA2G4B
phospholipase B1, membrane-associated (PLB1, PLB, K14621): human PLB1

History
EC 3.1.1.4 created 1961, modified 1976, modified 1983

References
DOERY HM and PEARSON JE. Haemolysins in venoms of Australian snakes. Observations on the haemolysins of the venoms of some Australian snakes and the separation of phospholipase A from the venom of Pseudechis porphyriacus. Biochem J 78:820-7 (1961) PMID:13723433
FRAENKEL-CONRAT H and FRAENKEL-CONRAT J. Inactivation of crotoxin by group-specific reagents. Biochim Biophys Acta 5:98-104 (1950) PMID:15433984
HANAHAN DJ et al. The site of attack of phospholipase (lecithinase) A on lecithin: a re-evaluation. Position of fatty acids on lecithins and triglycerides. J Biol Chem 235:1917-23 (1960) PMID:14399412
MOORE JH and WILLIAMS DL. SOME OBSERVATIONS ON THE SPECIFICITY OF PHOSPHOLIPASE A. Biochim Biophys Acta 84:41-54 (1964) PMID:14124755
SAITO K and HANAHAN DJ. A study of the purification and properties of the phospholipase A of Crotalus admanteus venom. Biochemistry 1:521-32 (1962) PMID:14496116
van den Bosch H. Intracellular phospholipases A. Biochim Biophys Acta 604:191-246 (1980) PMID:6252969
